Flufenoxuron: biotransformation pathway (enviPath, EAWAG-SOIL)

In laboratory studies under dark, aerobic conditions flufenoxuron undergoes hydrolysis resulting in cleavage of molecule. The fluoroaniline and the toluyl moieties lead to the N-[4-[2-chloro-4-(trifluoromethyl) phenoxy]-2- fluorophenyl urea metabolite (Reg.No. 4064702, max 15.6% of AR), which is further degraded to Reg. No. 241208 (amine derivative) found in trace amounts (< 1%) and mainly to non-extractable residues. These residues reach 46.3% 150 DAT (toluyl) and 34-45.7% 119-152 DAT (fluoroaniline). Mineralization is very low for both labels and CO2 is 6.7% 150 DAT (toluyl) and 0-5.1% 119-152 DAT (fluoroaniline). With the benzamide-moiety no distinct metabolite could be detected in soil indicating that the degradation rate of the possibly formed difluorobenzoic acid is faster than the formation out of flufenoxuron. With this moiety mineralisation as high as 52.5% (120 DAT) was observed, with bound residues accounting for max. 25.2% (120 DAT).